# SPT2 regulon

Organism: Saccharomyces cerevisiae S288c
Source: YEASTRACT+
Targets: 448 genes: 0 with DNA binding evidence, 448 with expression evidence, 0 with both
Sign: positive means that the factor raises the gene's expression

Microarray analysis - wt vs TF mutant (indirect evidence; Chua 2006, PMID 16880382). Condition: Cells grown in synthetic medium supplemented with 2% dextrose. Genes positively regulated (34):
RHB1, APT2, VTC1, NUP157, IOC3, ASN2, PUS6, TDH3, SPL2, PHO12, AVT7, HSP150, VTC4, FRE2, MMP1, XYL2, TAL1, YLR460C, GCV2, TRF5, SLA2, IMP4, BCL1, YNL034W, YPK9,
YOR302W, PAU21, NAB3, OPT2, CLN3, YAR068W, PHO11, ZTA1, TDH1

Microarray analysis - wt vs TF mutant (indirect evidence; Chua 2006, PMID 16880382). Condition: Cells grown in synthetic medium supplemented with 2% dextrose. Genes negatively regulated (67):
YPD1, BPL1, HNT1, YDL124W, RPL31A, MRP10, DAD1, ARO3, KRS1, RPS13, SSS1, YCF1, RUB1, CPR1, RPA14, SSY1, YHP1, RPL37B, SMX2, HSP12, RPL29, VEL1, ADH4, RPS26A, VPS45,
MMS2, STF2, CTT1, RPL24B, MVB12, RSM27, SOL4, YGR272C, NOP10, SNL1, URM1, PIR5, HIT1, TIM8, UBA1, CBT1, PIR3, IRS4, COX17, RNH203, TOP3, YMR085W, PAI3, COX7, ATX1,
MRP35, BDS1, ZPS1, ZEO1, ATP19, ROD1, DDL1, IRC23, LPL1, RPS28A, RPS30B, ISU2, CDC31, SFG1, MF(ALPHA)1, YRO2, RTT101

Microarray analysis - WT vs TF Deletion (indirect evidence; Reimand 2010, PMID 20385592). Strain BY4741; S288C; R1158. Condition: Standard YPD conditions Dataset ewxtracted from The Longhorn Array Database (LAD). Transcription factor gene deletion. Genes negatively regulated (121):
PHO3, YPC1, GLK1, HSP30, STP4, PST1, YDR222W, SER3, MET6, SPI1, YER188W, RRT5, YFR056C, IRC7, CAF130, TPO2, YGR139W, RIE1, COS8, SLT2, YHR095W, ARO9, CSS1, BAR1, NRE1,
ELO1, YJL017W, YJR020W, DAN1, SFK1, YLL067C, RIX7, FRE8, FMP25, DCN1, YLR156W, YLR159W, YLR161W, RSO55, YLR297W, MID2, ATG33, YLR374C, STP3, NAM2, SKI2, YLR415C, YLR416C, YLR428C, FMP27,
YLR463C, COS3, NGL3, TAF8, PML39, TSL1, YML083C, SMA2, LFT1, TSA1, YAP1, SPO20, MSS1, RCH1, ARG80, AAC1, YMR103C, YPK2, FOL3, NDE1, YMR181C, GAD1, YMR306C-A, COS1, YGP1,
TOP2, AQR1, POR1, LAP2, YNL034W, YNL033W, ATO2, ARE2, AGA1, YNR077C, HPF1, PFK27, GAS4, RRI2, SDD3, YOL085C, ATG34, NBA1, PLB3, COQ10, YOR024W, ECM3, HRK1, YOR268C, TPO4,
MPD1, YOR289W, FRE5, HFI1, FLC1, GUP2, ISU1, CAR1, CQD1, YPL088W, YDC1, YPL077C, LEE1, ISM1, SRL4, CIP1, MCM4, CSR2, GPI18, UGA2, YRO2

Microarray analysis - WT vs TF Deletion (indirect evidence; Reimand 2010, PMID 20385592). Strain BY4741; S288C; R1158. Condition: Standard YPD conditions Dataset ewxtracted from The Longhorn Array Database (LAD). Transcription factor gene deletion. Genes positively regulated (233):
OPY1, CKS1, EXO5, MSI1, AME1, GPX2, YPT10, TSC10, PHO89, VAC17, KRR1, RRP7, MRPL32, BUD23, YCR050C, YCR099C, TRM8, PCL2, RRP42, RPN4, GCV1, PAA1, GRX3, BMH2, KIN1,
RUB1, CTH1, RPA14, HMO1, ATC1, UME6, YDR209C, MSW1, RNH202, RRP45, PHM6, FCF1, MRP1, HPT1, PAC11, SMB1, CHZ1, YPT31, HIS1, THO1, VHR2, RPS8B, YCK3, OXA1, QCR6,
ARO2, TAF6, NSA1, RPL28, THG1, YGR035C, YGR079W, PIL1, CLB1, COG2, RTS3, CLC1, YGR219W, YGR228W, YHB1, MIC26, NOP19, FOL2, UPA1, RPS20, LRP1, GGA2, YHS7, YCK1, CRP1,
IMP3, CTR2, RPN10, RHO3, MOB1, UTP25, RPL34B, AGE2, GVP36, TIM44, SNL1, DSN1, NUC1, RPL17B, RFA3, LSM1, ALB1, SUI2, RBH2, TOR1, BAT2, PRS1, RPL17A, RPS27A, DBR1,
SHE2, OAC1, VPH2, HSL1, MRT4, RPC37, TRM2, MTD1, COF1, YLL037W, RTT109, NOC3, PAM18, SED5, TRX1, MLO50, MNL2, RPL10, ICT1, YLR101C, TOS4, EMG1, HCR1, YLR198C, UCC1,
BUR2, SSP120, YLR269C, NNT1, HRI1, RPL38, BUD8, TAL1, ADE13, REH1, BER1, LSM3, RPS1A, RPL6B, TUB3, DAT1, GIM5, RPS1B, YOX1, TAF11, CDC5, MOT3, ABF2, RPL13B, FDO1,
TIF34, SPT21, SSO2, GCV2, ROT1, RNT1, TIF11, DSK2, YMR321C, ZIM17, YNL303W, PCL1, MRPL10, RPA49, CSL4, SSU72, IPI3, YCK2, NAF1, DMA2, CYB5, OCA1, RPS7B, RHO2, YNL089C,
RPL9B, SLM2, MRPL50, ARC35, DBP6, POP2, PAP2, AKR2, WHI2, SGO1, UFE1, SER1, BFR1, MRM1, HIS3, YOR203W, MKK1, DFR1, YOR263C, DSE3, YTM1, YOR277C, RRS1, ISW2, RPL20B,
FRT1, YOR342C, MSC6, SCP1, NDD1, SAM4, CLN2, VIK1, YPL245W, CBP3, RPL7B, YPL197C, CUP9, PET20, POC4, TFB2, MRP51, IDI1, RPS6A, RPL21B, TIM50, LGE1, SWI1, SUT2, TIF5,
ARO7, LTP1, MET16, GCV3, EFB1, ADE1, KIN3, YBL028C

Systematic name: YER161C
Product: Spt2p
